MSMEG_4140 - Mycobacteriaceae
Mycobacteriaceae, RegPrecise 3

Biological process: Metabolite transport
Regulator family: GntR/MocR
Regulator type: Transcription factor
Genomes: Mycobacterium sp. JLS (2 genes); Mycobacterium smegmatis str. MC2 155 (5 genes); Mycobacterium flavescens PYR-GCK (1 genes); Mycobacterium vanbaalenii PYR-1 (1 genes); Mycobacterium abscessus ATCC 19977 (1 genes)
Most common sites: GGATTGGCCCAC-(12)-GAATTGAACCAT, TGATTGGCCCAC-(12)-GAAATGGACCGG, GAAGTGGCCCAA-(12)-AGAATGGACCAG, CATTTGGTCCAT-(12)-AACTTGGTGCTG, GAATTGGCCCGT-(12)-ACATTGAACCAT, CAACTGGACCCC-(12)-GAAGTGGACCCA

Regulated gene orthologs, most conserved first:
- pcaC (4-carboxymuconolactone decarboxylase domain/alkylhydroperoxidase AhpD family core domain protein): 5 of 5 genomes (Mjls_5378, MSMEG_6370, Mflv_1182, Mvan_5624, MAB_0197)
- PF07883 (Cupin 2, conserved barrel domain protein): 2 of 5 genomes (Mjls_4486, MSMEG_5761)
- PF00892 (Permeases of the drug/metabolite transporter (DMT) superfamily): 1 of 5 genomes (MSMEG_1571)
